Organism: Mycobacterium tuberculosis (strain ATCC 25618 / H37Rv)

Sub-pathway: D-glyceraldehyde 3-phosphate and glycerone phosphate from D-glucose
Step 2 of 4: Glucose-6-phosphate isomerase, gene pgi (Rv0946c), UniProt P9WN69, EC 5.3.1.9
  alpha-D-glucose 6-phosphate = beta-D-fructose 6-phosphate [RHEA:11816] PMID:16212940, PMID:17126561, PMID:20445242
  Regulation: Activity is decreased in the presence of the PGI inhibitor 6-phosphogluconate (PubMed:16212940, PubMed:17126561). Does not require mono- or divalent cations for activity (PubMed:16212940, PubMed:17126561).
  Location: Cytoplasm
  Evidence for the pathway: by sequence model
Step 3 of 4: ATP-dependent 6-phosphofructokinase, gene pfkA (Rv3010c), UniProt P9WID7, EC 2.7.1.11, 2.7.1.144
  beta-D-fructose 6-phosphate + ATP => beta-D-fructose 1,6-bisphosphate + ADP + H(+) [RHEA:16109] PMID:33540748
  D-tagatofuranose 6-phosphate + ATP = D-tagatofuranose 1,6-bisphosphate + ADP + H(+) [RHEA:12420] PMID:33540748
  Cofactors: Mg(2+)
  Regulation: Inhibited by high concentrations of the substrates fructose 6-phosphate and ATP, and by the reaction products, fructose 1,6-bisphosphate and ADP. Allosterically inhibited by phosphoenolpyruvate (PEP), guanosine diphosphate (GDP) and citrate.
  Location: Cytoplasm
  Function: Catalyzes the phosphorylation of D-fructose 6-phosphate to fructose 1,6-bisphosphate by ATP, the first committing step of glycolysis (PubMed:33540748). Can also catalyze the phosphorylation of tagatose-6-phosphate. Both sugar phosphates can function equivalently as substrates (PubMed:33540748). Cannot catalyze the reverse gluconeogenic reaction (PubMed:33540748).
  Evidence for the pathway: curator inference (PMID:33540748)
Step 3 of 4: ATP-dependent 6-phosphofructokinase isozyme 2, gene pfkB (Rv2029c), UniProt P9WID3, EC 2.7.1.11, 2.7.1.144
  beta-D-fructose 6-phosphate + ATP <=> beta-D-fructose 1,6-bisphosphate + ADP + H(+) [RHEA:16109] PMID:33540748
  D-tagatofuranose 6-phosphate + ATP = D-tagatofuranose 1,6-bisphosphate + ADP + H(+) [RHEA:12420] PMID:33540748
  Cofactors: Mg(2+)
  Regulation: Not inhibited by an excess of substrates and common allosteric inhibitors. Inhibited by high concentrations of the reaction products, fructose 1,6-bisphosphate and ADP.
  Function: Catalyzes the phosphorylation of D-fructose 6-phosphate to fructose 1,6-bisphosphate by ATP, the first committing step of glycolysis (PubMed:33540748). Can also catalyze the phosphorylation of tagatose-6-phosphate. The catalytic efficiency with tagatose-6-phosphate is about 1.8 times lower than that with fructose 6-phosphate (PubMed:33540748). Can use phosphate donors other than ATP (GTP and ITP), with lower efficiency (PubMed:33540748). In addition, can catalyze the reverse gluconeogenic reaction, albeit with low efficiency (PubMed:33540748). May support and maintain basic glycolysis and metabolic fluxes during conditions inhibiting PfkA (PubMed:33540748).
  Evidence for the pathway: curator inference (PMID:33540748)
Step 4 of 4: Fructose-bisphosphate aldolase, gene fba (Rv0363c), UniProt P9WQA3, EC 4.1.2.13
  beta-D-fructose 1,6-bisphosphate = D-glyceraldehyde 3-phosphate + dihydroxyacetone phosphate [RHEA:14729]
  Cofactors: Zn(2+)
  Function: Catalyzes the aldol condensation of dihydroxyacetone phosphate (DHAP or glycerone-phosphate) with glyceraldehyde 3-phosphate (G3P) to form fructose 1,6-bisphosphate (FBP) in gluconeogenesis and the reverse reaction in glycolysis.

Sub-pathway: D-glyceraldehyde 3-phosphate from glycerone phosphate
Step 1 of 1: Triosephosphate isomerase, gene tpiA (Rv1438), UniProt P9WG43, EC 5.3.1.1
  D-glyceraldehyde 3-phosphate = dihydroxyacetone phosphate [RHEA:18585] PMID:16978361, PMID:22120738
  Location: Cytoplasm
  Function: Involved in the gluconeogenesis. Catalyzes stereospecifically the conversion of dihydroxyacetone phosphate (DHAP) to D-glyceraldehyde-3-phosphate (G3P).
  Evidence for the pathway: by sequence model

Sub-pathway: pyruvate from D-glyceraldehyde 3-phosphate
Step 1 of 5: Glyceraldehyde-3-phosphate dehydrogenase, gene gap (Rv1436), UniProt P9WN83, EC 1.2.1.12
  D-glyceraldehyde 3-phosphate + phosphate + NAD(+) = (2R)-3-phospho-glyceroyl phosphate + NADH + H(+) [RHEA:10300] PMID:24161676
  Location: Cytoplasm
  Evidence for the pathway: curator inference
Step 2 of 5: Phosphoglycerate kinase, gene pgk (Rv1437), UniProt P9WID1, EC 2.7.2.3
  (2R)-3-phosphoglycerate + ATP = (2R)-3-phospho-glyceroyl phosphate + ADP [RHEA:14801]
  Location: Cytoplasm
Step 3 of 5: 2,3-bisphosphoglycerate-dependent phosphoglycerate mutase, gene gpmA (Rv0489), UniProt P9WIC9, EC 5.4.2.11
  (2R)-2-phosphoglycerate = (2R)-3-phosphoglycerate [RHEA:15901]
  Evidence for the pathway: by sequence model
Step 4 of 5: Enolase, gene eno (Rv1023), UniProt P9WNL1, EC 4.2.1.11
  (2R)-2-phosphoglycerate <=> phosphoenolpyruvate + H2O [RHEA:10164] PMID:27569900, PMID:37385399, PMID:37860976
  Cofactors: Mg(2+)
  Regulation: Enzyme activity and biofilm formation are inhibited by NaF (PubMed:37385399). The covalent binding to the substrate causes inactivation of the enzyme, and possibly serves as a signal for the export of the protein (By similarity).
  Location: Cytoplasm. Secreted. Cell surface
  Function: Catalyzes the reversible conversion of 2-phosphoglycerate (2-PG) into phosphoenolpyruvate (PEP) (PubMed:27569900, PubMed:37385399, PubMed:37860976). It is essential for the degradation of carbohydrates via glycolysis.
  Function: 'Moonlights' as a plasminogen receptor. Protein purifed from E.coli binds immobilized host (human) plasminogen with a dissociation constant of 360 nM; 0.1 M lysine prevents plasminogen binding (PubMed:27569900). Protein purifed from M.tuberculosis H37Ra binds immobilized host plasminogen with a dissociation constant of 398 nM, in the same paper protein purified from E.coli binds with a dissociation constant of 888 nM (PubMed:37385399). Overexpression (in strain H37Ra) leads to increased biofilm formation; dithiothreitol (DTT, which causes thiol reductive stress and induces biofilm formation) increases biofilm formation further (PubMed:37385399). Unlike E.coli and B.subtilis, the RNA degradosome in M.tuberculosis does not include enolase (PubMed:30957850).
  Evidence for the pathway: by sequence model
Step 5 of 5: Pyruvate kinase, gene pyk (Rv1617), UniProt P9WKE5, EC 2.7.1.40
  pyruvate + ATP = phosphoenolpyruvate + ADP + H(+) [RHEA:18157] PMID:20520732
  Cofactors: Mg(2+), K(+)

Pathway: glycolysis (carbohydrate degradation) in Mycobacterium tuberculosis (strain ATCC 25618 / H37Rv).
